Organism: Homo sapiens

Regulation collected from pathway and interaction resources:
1. DYRK2 (Dual specificity tyrosine-phosphorylation-regulated kinase 2) acts on [this gene product] [HPRD, InnateDB, PhosphoSite, SIGNOR, iPTMnet, phosphoELM; PMID 15910284, 21177848]
2. SGK1 (Serine/threonine-protein kinase Sgk1) acts on [this gene product] [HPRD, InnateDB, NetworKIN, PhosphoSite, iPTMnet, phosphoELM; PMID 15910284, 17570479]
3. AKT1 (RAC-alpha serine/threonine-protein kinase) acts on [this gene product] [HPRD, InnateDB, PhosphoSite, RLIMS-P, SIGNOR, iPTMnet, phosphoELM; PMID 15910284]
4. RPS6KA1 (Ribosomal protein S6 kinase alpha-1) acts on [this gene product] [HPRD, InnateDB, PhosphoSite, SIGNOR, iPTMnet, phosphoELM; PMID 15910284]
5. Signalling regulators without a cited paper, each activates [this gene product]: CAMKK1, DYRK4, FGFR4, SYK [Wang]
6. Signalling regulators without a cited paper, each acts on [this gene product]: CDK1 [HPRD, PhosphoSite, iPTMnet]; SGK2, SGK3 [HPRD, PhosphoSite, phosphoELM]
7. Transcription factors without a cited paper, each regulates transcription of [this gene product]: E2F1 [HOCOMOCO, RegNetwork, TRED, DoRothEA confidence C]
8. Phosphorylation at Thr23 by CDK1 [HPRD, PhosphoSite]
9. Phosphorylation at Ser30 by DYRK2 [HPRD, PhosphoSite, SIGNOR, phosphoELM; PMID 15910284]
10. Phosphorylation at Ser32 by DYRK2 [HPRD, PhosphoSite, SIGNOR, phosphoELM; PMID 15910284]
11. Phosphorylation at Ser41 by DYRK2 [HPRD, PhosphoSite, SIGNOR, phosphoELM; PMID 21177848]
12. Phosphorylation at Ser52 by RPS6KA1 [HPRD, PhosphoSite, SIGNOR, phosphoELM; PMID 15910284]; AKT1 [HPRD, PhosphoSite, RLIMS-P, SIGNOR, phosphoELM; PMID 15910284]; SGK1 [HPRD, KEA, PhosphoSite, phosphoELM; PMID 17570479]; SGK2 [HPRD, PhosphoSite, phosphoELM]; SGK3 [HPRD, PhosphoSite, phosphoELM]
13. Binding partners, no direction known: KRTAP10-8 [HuRI, IntAct; PMID 25416956, 32296183]; STC2 [HPRD, SPIKE; PMID 16169070]

Intercellular roles and location: intracellular

Target: CARHSP1
Identifier: Q9Y2V2
Protein name: Calcium-regulated heat-stable protein 1